Possible Homo sapiens genes, matched automatically to the figure's text: MUSK, GABPA, RAPSN, UTRN, LRP4

Caption: Therapeutic strategies targeting the NMJ in dystrophic muscle. Several recent pre-clinical studies have provided mechanistic insights into potential therapeutic approaches targeting the NMJ in DMD. Adeno-associated virus (AAV)-MuSK administration improves the dystrophic phenotype by stimulating low-density lipoprotein receptor-related protein 4 (LRP4)/MuSK activation, thereby enhancing AChR clustering and driving gene expression in subsynaptic (also known as fundamental) myonuclei. In particular, downstream of MuSK are the transcriptional activators Ets variant 5 (Erm) and GA-binding protein (GABP⍺/β; also known as nuclear respiratory factor 2, or NRF-2) that bind to the N-box response element found in numerous synaptic genes, including Musk, Rapsn, Utrn, and Chrn. Similarly, mini-agrin treatment likely improves dystrophic NMJ biology through LRP4/MuSK activation, however this has yet to be directly demonstrated. Elevating neural activity, for example via a prescribed chronic exercise program, evokes synaptic gene expression by stimulating AMP-activated protein kinase (AMPK)/peroxisome proliferator-activated receptor ɣ coactivator-1α (PGC-1⍺)/GABP⍺/β signalling. The chronic induction of Utrn expression results in augmented utrophin and UAPC content throughout the myofiber, most notably extrasynaptically along the sarcolemma where it serves to functionally compensate for the lack of dystrophin. Exercise and AMPK also elicit autophagy-mediated AChR recycling, a complementary molecular pathway that beneficially remodels the dystrophic NMJ. β2 adrenergic agonists increase cAMP/protein kinase A (PKA) signalling and normalize AChR recycling and may correct NMJ morphology in dystrophic animals. Lastly, dystrophin replacement strategies, such as mini-dystrophin, have also been shown to improve the stability and function of the NMJ, at least in part via rescue of dystrophin-associated protein complex (DAPC) expression. Solid lines indicate established connections between events and dashed lines refer to potential linkages between steps.
Paper: Recent insights into neuromuscular junction biology in Duchenne muscular dystrophy: Impacts, challenges, and opportunities. Sean Y Ng, et al. EBioMedicine. 2020 Nov;61:103032. PMC7648118, F2
Pathway figure: Therapeutic strategies targeting the NMJ in dystrophic muscle
